Reaction: H2O + 5-Ureido-4-imidazole carboxylate <-> CO2 + NH3 + 5-Amino-4-imidazole carboxylate (SABIO-RK)
Pathways: Metabolic pathways; Purine metabolism
KEGG Reaction: R04857